EC 1.14.14.60: ferruginol monooxygenase (BRENDA)
Reaction: ferruginol + [reduced NADPH-hemoprotein reductase] + O2 = 11-hydroxyferruginol + [oxidized NADPH-hemoprotein reductase] + H2O
Class: Oxidoreductases > Acting on paired donors, with incorporation or reduction of molecular oxygen > With reduced flavin or flavoprotein as one donor, and incorporation of one atom of oxygen into the other donor
Synonyms: CYP76AH24, CYP76AH3
MetaCyc pathways: carnosate bioynthesis

Scheler, U.; Brandt, W.; Porzel, A.; Rothe, K.; Manzano, D.; Bozic, D.; Papaefthimiou, D.; Balcke, G.; Henning, A.; Lohse, S.; Marillonnet, S.; Kanellis, A.; Ferrer, A.; Tissier, A. Elucidation of the biosynthesis of carnosic acid and its reconstitution in yeast (2016), Nat. Commun., 7, 12942 .
Organisms: Salvia fruticosa, Salvia rosmarinus
Substrates and products: ferruginol + [reduced NADPH-hemoprotein reductase] + O2 -> 11-hydroxyferruginol + [oxidized NADPH-hemoprotein reductase] + H2O (enzymes carry out not a single but two successive oxidations leading to 11-hydroxyferruginol from abieta-8,11,13-triene, i.e. reactions of EC 1.14.14.175 and 1.14.14.60) [Salvia rosmarinus, Salvia fruticosa]
Cofactors: cytochrome P450 [Salvia rosmarinus, Salvia fruticosa]
Names used: Cyp76AH22 [Salvia rosmarinus, Salvia fruticosa]; Cyp76AH23 [Salvia rosmarinus, Salvia fruticosa]; CYP76AH24 [Salvia rosmarinus, Salvia fruticosa]

Guo, J.; Ma, X.; Cai, Y.; Ma, Y.; Zhan, Z.; Zhou, Y.J.; Liu, W.; Guan, M.; Yang, J.; Cui, G.; Kang, L.; Yang, L.; Shen, Y.; Tang, J.; Lin, H.; Ma, X.; Jin, B.; Liu, Z.; Peters, R.J.; Zhao, Z.K.; Huang, L. Cytochrome P450 promiscuity leads to a bifurcating biosynthetic pathway for tanshinones (2016), New Phytol., 210, 525-534 .
Organisms: Salvia miltiorrhiza
Protein: CYP76AH3 (A0A0Y0GRS3)
Substrates and products: ferruginol + [reduced NADPH-hemoprotein reductase] + O2 -> 11-hydroxyferruginol + [oxidized NADPH-hemoprotein reductase] + H2O; enzyme additionally oxidizes at C-7 to yield sugiol, reaction of EC 1.14.14.65; sugiol + [reduced NADPH-hemoprotein reductase] + O2 -> 11-hydroxysugiol + [oxidized NADPH-hemoprotein reductase] + H2O
Cofactors: cytochrome P450
Function: physiological function (cytochrome CYP76AH3 oxidizes ferruginol at two different carbon centers, and CYP76AK1 hydroxylates at C-20 of two of the resulting intermediates. Together, they convert ferruginol into 11,20-dihydroxy ferruginol and 11,20-dihydroxy sugiol en route to tanshinones. Silencing of CYP76AH3 leads to significant reduction in concentration of 11-hydroxyferruginol and 11-hydroxysugiol)
Source tissue: root (expression is more abundant in the root than in aerial tissues)
Names used: CYP76AH3

Ignea, C.; Athanasakoglou, A.; Ioannou, E.; Georgantea, P.; Trikka, F.A.; Loupassaki, S.; Roussis, V.; Makris, A.M.; Kampranis, S.C. Carnosic acid biosynthesis elucidated by a synthetic biology platform (2016), Proc. Natl. Acad. Sci. USA, 113, 3681-3686 .
Organisms: Salvia pomifera
Substrates and products: ferruginol + [reduced NADPH-hemoprotein reductase] + O2 -> 11-hydroxyferruginol + [oxidized NADPH-hemoprotein reductase] + H2O
Names used: CYP76AH24

Ignea, C.; Athanasakoglou, A.; Andreadelli, A.; Apostolaki, M.; Iakovides, M.; Stephanou, E.G.; Makris, A.M.; Kampranis, S.C. Overcoming the plasticity of plant specialized metabolism for selective diterpene production in yeast (2017), Sci. Rep., 7, 8855 .
Organisms: Salvia pomifera
Source tissue: trichome (glandular trichome)
Variants: F112L (mutant catalyzes ferruginol production in yeast 2 times more efficiently than the wild-type enzyme, while production of 11-hydroxy-ferruginol is abolished. mutant does not oxidize miltiradiene, reaction of EC 1.14.13.190, or manoyl oxide); V296L (mutant produces 1.5 times more ferruginol, but 8fold less 11-hydroxy-ferruginol and 20fold less 11beta-hydroxy-manoyl oxide than the wild-type enzyme. mutant does not oxidize miltiradiene, reaction of EC 1.14.13.190)
Crystal structure: molecular modeling of structure
Cloning: expression Saccaromyces cerevisiae
Application: synthesis (coexpression of mutant F112L or mutant V296L and cytochrome Cyp76AK6 in yeast leads to overall improvements of 24- and 14fold for pisiferic acid and salviol, respectively, compared to wild-type)
Names used: CYP76AH24